MNXR191840: linoleate 11-lipoxygenase

Reaction: (13R)-hydroperoxy-(9Z,11E,15Z)-octadecatrienoate = (9Z,12Z,15Z)-octadecatrienoate + O2
Mass and charge balanced.
Compounds:
- (13R)-hydroperoxy-(9Z,11E,15Z)-octadecatrienoate (MNXM1106899; chebi:133987), C18H29O4, charge -1, SMILES CC/C=C\C[C@H](/C=C/C=C\CCCCCCCC(=O)[O-])OO
- (9Z,12Z,15Z)-octadecatrienoate (MNXM1108303; chebi:32387), C18H29O2, charge -1, SMILES CC/C=C\C/C=C\C/C=C\CCCCCCCC(=O)[O-]
- O2 (MNXM735438; chebi:15379), O2, charge 0, SMILES O=O
EC numbers: 1.13.11.45 (linoleate 11-lipoxygenase)

The same reaction in each source database:
- Rhea 51244: (9Z,12Z,15Z)-octadecatrienoate + O2 = (13R)-hydroperoxy-(9Z,11E,15Z)-octadecatrienoate
- SABIO-RK 14688: O2 + alpha-Linolenate = (13R)-HPOTrE
